# Fatty acid elongation in mitochondria (pae00062)

Organism: Pseudomonas aeruginosa PAO1
Source: PAMDB

## Proteins
3-ketoacyl-CoA thiolase (fadA, PA3013); Fatty acid oxidation complex subunit alpha (fadB, PA3014)

## Metabolites
Acetyl-CoA; Coenzyme A; Water